A compound

Properties
  Formula: C7H19N3
  Exact mass: 145.1579
  Mol weight: 145.25

Reactions
  this compound + Oxygen + H2O <=> 1,3-Diaminopropane + 4-Aminobutyraldehyde + Hydrogen peroxide (R01914, EC 1.5.3.14, 1.5.99.6)
  this compound + Acceptor + H2O <=> 1,3-Diaminopropane + 4-Aminobutyraldehyde + Reduced acceptor (R01915, EC 1.5.99.6)
  ATP + Glutathione + this compound <=> ADP + Orthophosphate + Glutathionylspermidine (R01917, EC 6.3.1.8, 6.3.1.9)
  Glutathionylspermidine + H2O <=> Glutathione + this compound (R01918, EC 3.5.1.78, 3.5.1.-)
  Putrescine + this compound <=> sym-Homospermidine + 1,3-Diaminopropane (R01919, EC 2.5.1.44, 2.5.1.45)
  S-Adenosylmethioninamine + Putrescine <=> 5'-Methylthioadenosine + this compound (R01920, EC 2.5.1.16)
  S-Adenosylmethioninamine + this compound <=> 5'-Methylthioadenosine + Spermine (R02869, EC 2.5.1.22)
  N1-Acetylspermine + Oxygen + H2O <=> this compound + 3-Acetamidopropanal + Hydrogen peroxide (R03899, EC 1.5.3.13, 1.5.3.17)
  [eIF5A-precursor]-lysine + this compound <=> [eIF5A-precursor]-deoxyhypusine + 1,3-Diaminopropane (R05329, EC 2.5.1.46)
  N8-Acetylspermidine + H2O <=> Acetate + this compound (R07300, EC 3.5.1.48)
  this compound + NAD+ <=> Dehydrospermidine + NADH + H+ (R07477, EC 2.5.1.46)
  3 p-Coumaroyl-CoA + this compound <=> N1,N5,N10-Tricoumaroyl spermidine + 3 CoA (R08983)
  Spermine + Oxygen + H2O <=> this compound + 3-Aminopropanal + Hydrogen peroxide (R09076, EC 1.5.3.16, 1.5.3.17)
  this compound + Oxygen + H2O <=> Putrescine + 3-Aminopropanal + Hydrogen peroxide (R09077, EC 1.5.3.17)
  Carboxyspermidine <=> this compound + CO2 (R09081, EC 4.1.1.96)
  S-Adenosylmethioninamine + this compound <=> 5'-Methylthioadenosine + Thermospermine + H+ (R09531, EC 2.5.1.79)
  N1-(3-Aminopropyl)agmatine + H2O <=> this compound + Urea (R10347, EC 3.5.3.24)
  2 S-Adenosylmethioninamine + this compound <=> 2 5'-Methylthioadenosine + N4-Bis(aminopropyl)spermidine (R11154, EC 2.5.1.128)
  S-Adenosylmethioninamine + this compound <=> 5'-Methylthioadenosine + N4-Aminopropylspermidine (R11159, EC 2.5.1.128)
  2 Sinapoyl-CoA + this compound <=> 2 CoA + N1,N8-Bis(sinapoyl)spermidine (R11199, EC 2.3.1.248)
  2 p-Coumaroyl-CoA + this compound <=> 2 CoA + N1,N8-Bis(4-coumaroyl)spermidine (R11200, EC 2.3.1.249)
  this compound + Citrate + ATP <=> N-Citryl-spermidine + AMP + Diphosphate (R12596, EC 6.3.2.-)
  N-Citryl-spermidine + this compound + ATP <=> N8,N'8-Citryl-bis(this compound) + AMP + Diphosphate (R12598, EC 6.3.2.-)
  N1-(3,4-Dihydroxybenzoyl)-N8-citryl spermidine + this compound + ATP <=> N1-(3,4-Dihydroxybenzoyl)-N8,N'8-citryl-bis(this compound) + AMP + Diphosphate (R12599, EC 6.3.2.-)
  this compound + 8-Amino-7-oxononanoate <=> N-(3-Aminopropyl)-4-aminobutanal + 7,8-Diaminononanoate (R13517, EC 2.6.1.127)

Pathways
  Arginine and proline metabolism (map00330)
  beta-Alanine metabolism (map00410)
  Glutathione metabolism (map00480)
  Phenylpropanoid biosynthesis (map00940)
  Biosynthesis of various siderophores (map00975)
  Metabolic pathways (map01100)
  Biosynthesis of secondary metabolites (map01110)
  ABC transporters (map02010)
  Bile secretion (map04976)

Modules
  Polyamine biosynthesis, arginine => agmatine => putrescine => this compound (M00133)
  Petrobactin biosynthesis, spermidine => petrobactin (M01060)

The compound described above: Spermidine
KEGG compound C00315
Also called: N-(3-Aminopropyl)-1,4-butane-diamine

Cross-references
  CAS: 124-20-9
  PubChem: 3609
  ChEBI: 16610
  KNApSAcK: C00001431
  PDB-CCD: SPD[PDBj] SR0[PDBj]
  J-GLOBAL: J10.054D
